MNXR204400: reaction in the MetaNetX namespace

Reaction: CMP (MNXM1103302) + 1-phosphatidyl-1D-myo-inositol(1-) (MNXM1564054) + H(+) (MNXM1) = myo-inositol (MNXM1105941) + CDP-diacylglycerol(2-) (MNXM1563927)
Mass and charge balanced.
Compounds:
- CMP (MNXM1103302; chebi:60377), C9H12N3O8P, charge -2, SMILES NC1=NC(=O)N([C@@H]2O[C@H](COP(=O)([O-])[O-])[C@@H](O)[C@H]2O)C=C1
- 1-phosphatidyl-1D-myo-inositol(1-) (MNXM1564054; vmhM:pail_hs), C11H16O13P*2, charge -1, SMILES [*]C(=O)OC[C@H](COP(=O)([O-])O[C@@H]1[C@H](O)[C@H](O)[C@@H](O)[C@H](O)[C@H]1O)OC([*])=O
- H(+) (MNXM1; mnx:PROTON), H, charge 1, SMILES [H+]
- myo-inositol (MNXM1105941; chebi:17268), C6H12O6, charge 0, SMILES O[C@H]1[C@H](O)[C@@H](O)[C@H](O)[C@@H](O)[C@H]1O
- CDP-diacylglycerol(2-) (MNXM1563927; vmhM:cdpdag_hs), C14H17N3O15P2*2, charge -2, SMILES [*]C(=O)OC[C@H](COP(=O)([O-])OP(=O)([O-])OC[C@H]1O[C@@H](N2C=CC(N)=NC2=O)[C@H](O)[C@@H]1O)OC([*])=O

The same reaction in each source database:
- VMH CDIPTr: CDP-diacylglycerol(2-) + myo-inositol => h + CMP + 1-phosphatidyl-1D-myo-inositol(1-)
- VMH HMR_0613: myo-inositol + CDP-diacylglycerol(2-) => h + 1-phosphatidyl-1D-myo-inositol(1-) + CMP
